Reaction: diphosphate + H(+) + AMP + (13Z)-octadecenoyl-CoA(4-) = ATP + CoA + (13Z)-octadecenoic acid
Mass and charge balanced.
Compounds:
- diphosphate (MNXM11; chebi:33019), HO7P2, charge -3, SMILES [H]OP(=O)([O-])OP(=O)([O-])[O-]
- H(+) (MNXM1; mnx:PROTON), H, charge 1, SMILES [H+]
- AMP (MNXM728294; chebi:456215), C10H12N5O7P, charge -2, SMILES NC1=NC=NC2=C1N=CN2[C@@H]1O[C@H](COP(=O)([O-])[O-])[C@@H](O)[C@H]1O
- (13Z)-octadecenoyl-CoA(4-) (MNXM744513; chebi:232446), C39H64N7O17P3S, charge -4, SMILES CCCC/C=C\CCCCCCCCCCCC(=O)SCCNC(=O)CCNC(=O)[C@H](O)C(C)(C)COP(=O)([O-])OP(=O)([O-])OC[C@H]1O[C@@H](N2C=NC3=C2N=CN=C3N)[C@H](O)[C@@H]1OP(=O)([O-])[O-]
- ATP (MNXM3; chebi:30616), C10H12N5O13P3, charge -4, SMILES NC1=NC=NC2=C1N=CN2[C@@H]1O[C@H](COP(=O)([O-])OP(=O)([O-])OP(=O)([O-])[O-])[C@@H](O)[C@H]1O
- CoA (MNXM727276; chebi:57287), C21H32N7O16P3S, charge -4, SMILES CC(C)(COP(=O)([O-])OP(=O)([O-])OC[C@H]1O[C@@H](N2C=NC3=C2N=CN=C3N)[C@H](O)[C@@H]1OP(=O)([O-])[O-])[C@@H](O)C(=O)NCCC(=O)NCCS
- (13Z)-octadecenoic acid (MNXM733574; chebi:82617), C18H34O2, charge 0, SMILES CCCC/C=C\CCCCCCCCCCCC(=O)O

The same reaction in each source database:
- BiGG: AMP C10H12N5O7P + Diphosphate + 13Z-Octadecenoyl Coenzyme A = ATP C10H12N5O13P3 + Coenzyme A + 13Z-Octadecenoic Acid
- BiGG: AMP C10H12N5O7P + Diphosphate + 13Z-Octadecenoyl Coenzyme A = Coenzyme A + ATP C10H12N5O13P3 + 13Z-Octadecenoic Acid
- VMH: ATP + Coenzyme A + (Z)-13-Octadecenoic acid => AMP + Diphosphate + 13Z-Octadecenoyl Coenzyme A

Names: Long-Chain-Fatty-Acid Coenzyme A Ligase

Source identifiers: BiGG HMR_0255, BiGG HMR_2962, VMH HMR_0255, VMH HMR_2962
MetaNetX MNXR158279
